emetine biosynthesis

Source: MetaCyc pathway diagram

Processes:
1. deacetylisoipecoside + SAM => SAH + H+ + 6-O-methyl-N-deacetylisoipecoside
   catalysed by: cephaeline 6'-O-methyltransferase / deacetylisoipecoside 6-O-methyltransferase
2. H2O + 6-O-methyl-N-deacetylisoipecoside => 6-O-methyl-N-deacetylisoipecoside aglycon + D-glucopyranose
   catalysed by: 6-O-methyl-deacetylisoipecoside beta-glucosidase (inhibited by Cu2+)
3. SAM + 6-O-methyl-N-deacetylisoipecoside aglycon => SAH + H+ + 6,7-O,O-dimethyl-N-deacetylisoipecoside aglycon
   catalysed by: 6-O-methyldeacetylisoipecoside aglycon 7-O-methyltransferase
4. 6,7-O,O-dimethyl-N-deacetylisoipecoside aglycon => protoemetine
5. 7'-O-demethylcephaeline + SAM => SAH + cephaeline + H+
   catalysed by: 7'-O-demethylcephaeline 7'-O-methyltransferase; cephaeline O-methyltransferase / 7'-O-demethylcephaeline 7'-O-methyltransferase (inhibited by Ni2+, Mn2+, Zn2+, Co2+)
6. SAM + cephaeline => H+ + emetine + SAH
   catalysed by: cephaeline 6'-O-methyltransferase / deacetylisoipecoside 6-O-methyltransferase; cephaeline O-methyltransferase / 7'-O-demethylcephaeline 7'-O-methyltransferase
7. H2O + deacetylisoipecoside => dopamine + secologanin
   catalysed by: deacetylisoipecoside synthase
8. H2O + 7'-O-demethylcephaeline => protoemetine + dopamine

Identifier: PWY-7135
